Organism: Escherichia coli K-12 MG1655
Location: Cell inner membrane; Multi-pass membrane protein
General function: Involved in transporter activity
Specific function: Part of the binding-protein-dependent transport system for ribose. Probably responsible for the translocation of the substrate across the membrane

Metabolites
Adenosine triphosphate; ADP; beta-D-Ribopyranose; Hydrogen ion; L-Ribose; Phosphate; Ribose; Water

Gene Ontology
Component: cell part; membrane
Function: transporter activity
Process: establishment of localization; transport

References
PMID 3011793, PMID 9278503, PMID 7686882, PMID 15919996, PMID 16738553, PMID 9922273

Protein: Ribose transport system permease protein rbsC (rbsC, b3750, UniProt P0AGI1)